Curated chemical-gene interactions, Comparative Toxicogenomics Database
Organism: Rattus norvegicus

The compound results in increased expression of protein:
- Casp3, Icam1, Tgfb1 (PMID 36057361)
- Hmox1 (PMID 23826208)

The compound results in increased expression of mRNA:
- Hmox1 (PMID 23826208)

The compound results in increased phosphorylation of protein:
- Mapk9 (PMID 36057361)

The compound affects the localization of protein:
- Nfe2l2 (PMID 23826208)

Interactions in context:
- ALOX5 protein affects the abundance of the compound (PMID 15326064)
- zileuton inhibits the reaction [ALOX5 protein affects the abundance of the compound] (PMID 15326064)
- Gentamicins inhibits the reaction [the compound results in increased expression of CASP3 protein] (PMID 36057361)
- the compound inhibits the reaction [lipopolysaccharide, E coli O55-B5 results in increased expression of FPR2 mRNA] (PMID 21765620)
- the compound promotes the reaction [NFE2L2 protein binds to HMOX1 enhancer] (PMID 23826208)
- Gentamicins inhibits the reaction [the compound results in increased expression of ICAM1 protein] (PMID 36057361)
- Gentamicins inhibits the reaction [the compound results in increased phosphorylation of MAPK9 protein] (PMID 36057361)
- the compound binds to and results in increased activity of PPARG protein (PMID 19321784)
- Celecoxib inhibits the reaction [PTGS2 protein affects the abundance of the compound] (PMID 15326064)
- [the compound co-treated with lipopolysaccharide, E coli O55-B5] results in increased expression of PTGS2 protein (PMID 21765620)
- the compound inhibits the reaction [lipopolysaccharide, E coli O55-B5 results in increased expression of PTGS2 protein] (PMID 21765620)
- PTGS2 protein affects the abundance of the compound (PMID 15326064)
- Gentamicins inhibits the reaction [the compound results in increased expression of TGFB1 protein] (PMID 36057361)
- Gentamicins inhibits the reaction [the compound results in increased expression of TNF protein] (PMID 36057361)

Compound: lipoxin A4 (MeSH C040527)
